succinyl-CoA---L-malate CoA-transferase
EC 2.8.3.22
Class: Transferases > Transferring sulfur-containing groups > CoA-transferases
Systematic name: succinyl-CoA:(S)-malate CoA-transferase
Also called: SmtAB

Reaction:
  (1) succinyl-CoA + (S)-malate = succinate + (S)-malyl-CoA
  (2) succinyl-CoA + (S)-citramalate = succinate + (S)-citramalyl-CoA

Reactions in KEGG:
  Succinyl-CoA + (S)-Malate <=> Succinate + L-Malyl-CoA (R00406)
  Succinyl-CoA + (S)-2-Methylmalate <=> Succinate + (3S)-Citramalyl-CoA (R03154)

Substrates:
  succinyl-CoA; (S)-malate; (S)-citramalate

Products:
  succinate; (S)-malyl-CoA; (S)-citramalyl-CoA

Pathways:
  C5-Branched dibasic acid metabolism (map00660)
  Carbon fixation pathways in prokaryotes (map00720)
  Metabolic pathways (map01100)
  Biosynthesis of secondary metabolites (map01110)
  Microbial metabolism in diverse environments (map01120)

Comment:
  The enzyme, purified from the bacterium Chloroflexus aurantiacus, can also accept itaconate as acceptor, with lower efficiency. It is part of the 3-hydroxypropanoate cycle for carbon assimilation.

Orthologs:
  succinyl-CoA:(S)-malate CoA-transferase subunit A (smtA1, K14471)
  succinyl-CoA:(S)-malate CoA-transferase subunit B (smtB, K14472)
  itaconate CoA-transferase (ict-P, K18289)

History:
  EC 2.8.3.22 created 2014

References:
  Friedmann S et al. Properties of succinyl-coenzyme A:L-malate coenzyme A transferase and its role in the autotrophic 3-hydroxypropionate cycle of Chloroflexus aurantiacus. J Bacteriol 188:2646-55 (2006) PMID:16547052
